MT assembly (assembly of microtubules)
Signalling relations curated in SPIKE. Organism: Homo sapiens.

- Upstream: MAP2 activates (+) MT assembly by physical interaction [Maccioni 1995, PMID 7480164]
- Upstream: MAP4 activates (+) MT assembly by physical interaction [Maccioni 1995, PMID 7480164]
- Upstream: MAPT activates (+) MT assembly by physical interaction [Maccioni 1995, PMID 7480164]
- Upstream: Microtubules activates (+) MT assembly by physical interaction [Maccioni 1995, PMID 7480164]